MNXR187486: dihydrosanguinarine 10-monooxygenase

Reaction: dihydrosanguinarine + Reduced flavin + O2 = Flavin + H2O
Not balanced or not checked.
Compounds:
- dihydrosanguinarine (MNXM1821; chebi:17209), C20H15NO4, charge 0, SMILES CN1CC2=C(C=CC3=C2OCO3)C2=CC=C3C=C4OCOC4=CC3=C21
- Reduced flavin (MNXM728242; seedM:cpd21035), C12H11N4O2*, charge 0, SMILES [*]N1C2=CC(C)=C(C)C=C2NC2C(=O)NC(=O)N=C21
- O2 (MNXM735438; chebi:15379), O2, charge 0, SMILES O=O
- Flavin (MNXM729101; seedM:cpd11630), C12H9N4O2*, charge 0, SMILES [*]N1C2=CC(C)=C(C)C=C2N=C2C(=O)NC(=O)N=C21
- H2O (WATER; mnx:WATER), H2O, charge 0, SMILES [H]O[H]
EC numbers: 1.14.14.100 (dihydrosanguinarine 10-monooxygenase)

The same reaction in each source database:
- ModelSEED rxn47517: O2 + Dihydrosanguinarine + Reduced flavin = H2O + Flavin
